Curated chemical-gene interactions, Comparative Toxicogenomics Database
Organism: Rattus norvegicus

The compound results in increased expression of mRNA:
- Fos, Pla2g7, Ptgs2 (PMID 32668280)

The compound results in increased phosphorylation of protein:
- Mapk1, Mapk3 (PMID 32668280)

The compound results in increased expression of protein modified form:
- Parp1 (PMID 32668280)

Effects on cell and tissue processes:
- the compound results in decreased activation of protein kinase B activity, in Neuroglia, Cell Line, Tumor (PMID 32668280)
- the compound results in increased mitochondrial depolarization, in Neuroglia, Cell Line, Tumor (PMID 32668280)
- the compound results in increased negative regulation of cell population proliferation, in Neuroglia, Cell Line, Tumor (PMID 32668280)
- the compound results in increased negative regulation of cell population proliferation, in Astrocytes, Cells, Cultured (PMID 32668280)
- the compound results in increased negative regulation of mitotic cell cycle, in Neuroglia, Cell Line, Tumor (PMID 32668280)
- the compound results in increased positive regulation of apoptotic process, in Neuroglia, Cell Line, Tumor (PMID 32668280)
- the compound results in increased positive regulation of cytolysis, in Neuroglia, Cell Line, Tumor (PMID 32668280)

Compound: darapladib (MeSH C529040)
